Recon3D: Transport, extracellular (part 7 of 22)
Organism: Homo sapiens
2851 reactions and 317 genes.

836. Y+Lat2 Utilized Transport
   Sodium [extracellular space] + L-Isoleucine [cytosol] + L-Tyrosine [extracellular space] => Sodium [cytosol] + L-Tyrosine [cytosol] + L-Isoleucine [extracellular space]
   Genes: SLC7A6
   Evidence: PMID 14770309, 14770310

837. Y+Lat2 Utilized Transport
   Sodium [extracellular space] + L-Isoleucine [extracellular space] + L-Leucine [cytosol] => Sodium [cytosol] + L-Isoleucine [cytosol] + L-Leucine [extracellular space]
   Genes: SLC7A6
   Evidence: PMID 14770309, 14770310

838. Y+Lat2 Utilized Transport
   Sodium [extracellular space] + L-Isoleucine [cytosol] + L-Leucine [extracellular space] => Sodium [cytosol] + L-Isoleucine [extracellular space] + L-Leucine [cytosol]
   Genes: SLC7A6
   Evidence: PMID 14770309, 14770310

839. Y+Lat2 Utilized Transport
   Sodium [extracellular space] + L-Isoleucine [extracellular space] + L-Proline [cytosol] => Sodium [cytosol] + L-Isoleucine [cytosol] + L-Proline [extracellular space]
   Genes: SLC7A6
   Evidence: PMID 14770309, 14770310

840. Y+Lat2 Utilized Transport
   Sodium [extracellular space] + L-Isoleucine [cytosol] + L-Proline [extracellular space] => Sodium [cytosol] + L-Isoleucine [extracellular space] + L-Proline [cytosol]
   Genes: SLC7A6
   Evidence: PMID 14770309, 14770310

841. Y+Lat2 Utilized Transport
   Sodium [extracellular space] + L-Isoleucine [extracellular space] + L-Valine [cytosol] => Sodium [cytosol] + L-Isoleucine [cytosol] + L-Valine [extracellular space]
   Genes: SLC7A6
   Evidence: PMID 14770309, 14770310

842. Y+Lat2 Utilized Transport
   Sodium [extracellular space] + L-Isoleucine [cytosol] + L-Valine [extracellular space] => Sodium [cytosol] + L-Isoleucine [extracellular space] + L-Valine [cytosol]
   Genes: SLC7A6
   Evidence: PMID 14770309, 14770310

843. Y+Lat2 Utilized Transport
   Sodium [extracellular space] + L-Threonine [cytosol] + L-Isoleucine [extracellular space] => Sodium [cytosol] + L-Threonine [extracellular space] + L-Isoleucine [cytosol]
   Genes: SLC7A6
   Evidence: PMID 14770309, 14770310

844. Y+Lat2 Utilized Transport
   Sodium [extracellular space] + L-Threonine [extracellular space] + L-Isoleucine [cytosol] => Sodium [cytosol] + L-Threonine [cytosol] + L-Isoleucine [extracellular space]
   Genes: SLC7A6
   Evidence: PMID 14770309, 14770310

845. Y+Lat2 Utilized Transport
   Sodium [extracellular space] + L-Lysine [cytosol] + L-Isoleucine [extracellular space] => Sodium [cytosol] + L-Lysine [extracellular space] + L-Isoleucine [cytosol]
   Genes: SLC7A6
   Evidence: PMID 14770309, 14770310

846. Amino Acid-Polyamine-Organocation (Apc) Tcdb:2.A.3.8.15
   L-Lysine [extracellular space] + L-Isoleucine [cytosol] => L-Lysine [cytosol] + L-Isoleucine [extracellular space]
   Genes: SLC7A9
   Evidence: PMID 14770309, 14770310

847. Y+Lat2 Utilized Transport
   Sodium [extracellular space] + Ornithine [cytosol] + L-Isoleucine [extracellular space] => Sodium [cytosol] + L-Isoleucine [cytosol] + Ornithine [extracellular space]
   Genes: SLC7A6
   Evidence: PMID 14770309, 14770310

848. Amino Acid-Polyamine-Organocation (Apc) Tcdb:2.A.3.8.15
   L-Isoleucine [cytosol] + Ornithine [extracellular space] => Ornithine [cytosol] + L-Isoleucine [extracellular space]
   Genes: SLC7A9
   Evidence: PMID 14770309, 14770310

849. Transport of L-Isoleucine by Atb0 Transporter
   2 Sodium [extracellular space] + Chloride [extracellular space] + L-Isoleucine [extracellular space] => 2 Sodium [cytosol] + Chloride [cytosol] + L-Isoleucine [cytosol]
   Genes: SLC6A14
   Evidence: PMID 18195088
   Note: ATB0 is both sodium and chloride coupled, with reaction stoichiometry 2Na+:1cl:1amino acid. The transporter is localted in the intestine, has a broad substrate specificity (both neutral and cationic amino acids), but is not involved in the transport of aspartate, glutamate and proline (PMID:18195088).

850. Transport of L-Isoleucine by Lat1 in Association with 4F2Hc
   L-Isoleucine [extracellular space] + L-Leucine [cytosol] => L-Isoleucine [cytosol] + L-Leucine [extracellular space]
   Genes: SLC7A5 and SLC3A2
   Evidence: PMID 19035290, 12634921, 11901210, 10958334
   Note: leucine is the only amino acid tested for efflux. Expressed in ovary, placenta, brain, spleen, testis, activated lymphocytes and some tumor cells. Functions as a antiport transport system (DOI 10.1016/j.cell.2009.01.02), requires heterodimerization with glycoprotein CD98 (Pflugers Arch-Eur J Physiol (2000) 440:503-512, DOI 10.1007/s004240000274, PMID: 10958334).

851. Y+Lat2 Utilized Transport
   Sodium [extracellular space] + L-Serine [cytosol] + L-Leucine [extracellular space] => Sodium [cytosol] + L-Serine [extracellular space] + L-Leucine [cytosol]
   Genes: SLC7A6
   Evidence: PMID 14770309, 14770310

852. Y+Lat2 Utilized Transport
   Sodium [extracellular space] + L-Serine [extracellular space] + L-Leucine [cytosol] => Sodium [cytosol] + L-Serine [cytosol] + L-Leucine [extracellular space]
   Genes: SLC7A6
   Evidence: PMID 14770309, 14770310

853. Y+Lat2 Utilized Transport
   Sodium [extracellular space] + L-Methionine [cytosol] + L-Leucine [extracellular space] => Sodium [cytosol] + L-Leucine [cytosol] + L-Methionine [extracellular space]
   Genes: SLC7A6
   Evidence: PMID 14770309, 14770310

854. Y+Lat2 Utilized Transport
   Sodium [extracellular space] + L-Leucine [cytosol] + L-Methionine [extracellular space] => Sodium [cytosol] + L-Methionine [cytosol] + L-Leucine [extracellular space]
   Genes: SLC7A6
   Evidence: PMID 14770309, 14770310

855. Y+Lat2 Utilized Transport
   Sodium [extracellular space] + L-Leucine [extracellular space] + L-Tryptophan [cytosol] => Sodium [cytosol] + L-Leucine [cytosol] + L-Tryptophan [extracellular space]
   Genes: SLC7A6
   Evidence: PMID 14770309, 14770310

856. Y+Lat2 Utilized Transport
   Sodium [extracellular space] + L-Leucine [cytosol] + L-Tryptophan [extracellular space] => Sodium [cytosol] + L-Leucine [extracellular space] + L-Tryptophan [cytosol]
   Genes: SLC7A6
   Evidence: PMID 14770309, 14770310

857. Y+Lat2 Utilized Transport
   Sodium [extracellular space] + L-Leucine [extracellular space] + L-Phenylalanine [cytosol] => Sodium [cytosol] + L-Leucine [cytosol] + L-Phenylalanine [extracellular space]
   Genes: SLC7A6
   Evidence: PMID 14770309, 14770310

858. Y+Lat2 Utilized Transport
   Sodium [extracellular space] + L-Leucine [cytosol] + L-Phenylalanine [extracellular space] => Sodium [cytosol] + L-Leucine [extracellular space] + L-Phenylalanine [cytosol]
   Genes: SLC7A6
   Evidence: PMID 14770309, 14770310

859. Y+Lat2 Utilized Transport
   Sodium [extracellular space] + L-Tyrosine [cytosol] + L-Leucine [extracellular space] => Sodium [cytosol] + L-Leucine [cytosol] + L-Tyrosine [extracellular space]
   Genes: SLC7A6
   Evidence: PMID 14770309, 14770310

860. Y+Lat2 Utilized Transport
   Sodium [extracellular space] + L-Leucine [cytosol] + L-Tyrosine [extracellular space] => Sodium [cytosol] + L-Tyrosine [cytosol] + L-Leucine [extracellular space]
   Genes: SLC7A6
   Evidence: PMID 14770309, 14770310

861. Y+Lat2 Utilized Transport
   Sodium [extracellular space] + L-Leucine [extracellular space] + L-Proline [cytosol] => Sodium [cytosol] + L-Leucine [cytosol] + L-Proline [extracellular space]
   Genes: SLC7A6
   Evidence: PMID 14770309, 14770310

862. Y+Lat2 Utilized Transport
   Sodium [extracellular space] + L-Leucine [cytosol] + L-Proline [extracellular space] => Sodium [cytosol] + L-Leucine [extracellular space] + L-Proline [cytosol]
   Genes: SLC7A6
   Evidence: PMID 14770309, 14770310

863. Y+Lat2 Utilized Transport
   Sodium [extracellular space] + L-Leucine [extracellular space] + L-Valine [cytosol] => Sodium [cytosol] + L-Leucine [cytosol] + L-Valine [extracellular space]
   Genes: SLC7A6
   Evidence: PMID 14770309, 14770310

864. Y+Lat2 Utilized Transport
   Sodium [extracellular space] + L-Leucine [cytosol] + L-Valine [extracellular space] => Sodium [cytosol] + L-Leucine [extracellular space] + L-Valine [cytosol]
   Genes: SLC7A6
   Evidence: PMID 14770309, 14770310

865. Y+Lat2 Utilized Transport
   Sodium [extracellular space] + L-Threonine [cytosol] + L-Leucine [extracellular space] => Sodium [cytosol] + L-Threonine [extracellular space] + L-Leucine [cytosol]
   Genes: SLC7A6
   Evidence: PMID 14770309, 14770310

866. Y+Lat2 Utilized Transport
   Sodium [extracellular space] + L-Threonine [extracellular space] + L-Leucine [cytosol] => Sodium [cytosol] + L-Threonine [cytosol] + L-Leucine [extracellular space]
   Genes: SLC7A6
   Evidence: PMID 14770309, 14770310

867. Y+Lat2 Utilized Transport
   Sodium [extracellular space] + L-Lysine [cytosol] + L-Leucine [extracellular space] => Sodium [cytosol] + L-Lysine [extracellular space] + L-Leucine [cytosol]
   Genes: SLC7A6
   Evidence: PMID 14770309, 14770310

868. Amino Acid-Polyamine-Organocation (Apc) Tcdb:2.A.3.8.15
   L-Lysine [extracellular space] + L-Leucine [cytosol] => L-Lysine [cytosol] + L-Leucine [extracellular space]
   Genes: SLC7A9
   Evidence: PMID 14770309, 14770310

869. Y+Lat2 Utilized Transport
   Sodium [extracellular space] + Ornithine [cytosol] + L-Leucine [extracellular space] => Sodium [cytosol] + L-Leucine [cytosol] + Ornithine [extracellular space]
   Genes: SLC7A6
   Evidence: PMID 14770309, 14770310

870. Transport of 3, 4-Dihydroxy-L-Phenylalanine by Lat1 in Association with 4F2Hc, Across the Apical Surface of the Membranes
   L-Dopa [extracellular space] + L-Leucine [cytosol] => L-Dopa [cytosol] + L-Leucine [extracellular space]
   Genes: SLC7A5 and SLC3A2
   Evidence: PMID 19035290, 12634921, 11901210, 10958334
   Note: leucine is the only amino acid tested for efflux. Expressed in ovary, placenta, brain, spleen, testis, activated lymphocytes and some tumor cells. Functions as a antiport transport system (DOI 10.1016/j.cell.2009.01.02), requires heterodimerization with glycoprotein CD98 (Pflugers Arch-Eur J Physiol (2000) 440:503-512, DOI 10.1007/s004240000274, PMID: 10958334).

871. Transport of L-Leucine by Atb0 Transporter
   2 Sodium [extracellular space] + Chloride [extracellular space] + L-Leucine [extracellular space] => 2 Sodium [cytosol] + Chloride [cytosol] + L-Leucine [cytosol]
   Genes: SLC6A14
   Evidence: PMID 18195088
   Note: ATB0 is both sodium and chloride coupled, with reaction stoichiometry 2Na+:1cl:1amino acid. The transporter is localted in the intestine, has a broad substrate specificity (both neutral and cationic amino acids), but is not involved in the transport of aspartate, glutamate and proline (PMID:18195088).

872. Transport of L-Cystine in Exchange of L-Leucine by B0, +At Transporter
   L-Cystine [extracellular space] + L-Leucine [cytosol] => L-Cystine [cytosol] + L-Leucine [extracellular space]
   Genes: SLC7A9 and SLC3A1
   Evidence: PMID 10958334, 19184091, 18195088, 11546643
   Note: sodium independant antiport transport system, exchanges di-basic amino acids into the cells and neutral amino acids out of the cell. Located on the apical surfaces of transporting epithelia. Cellular localization being small intestine, kidney (proximal tubule), lung, placenta, brain and thymus. Requires the heterodimerization with rBAT glycoprotein. (PMID: 10958334).

873. Transport of L-Leucine and L-Phenylalanine l by Lat2
   L-Leucine [extracellular space] + L-Phenylalanine [cytosol] <=> L-Leucine [cytosol] + L-Phenylalanine [extracellular space]
   Genes: SLC7A8 and SLC3A2
   Evidence: PMID 10574970, 18195088
   Note: higer affinity for small neutral amino acids that LAT1, functions as exchanger (antiport system), at the basolateral surface of memebranes in transporting epithelia. Localized in the proximal tubule of kidney, small intestine. Lesser expression in ivary, placenta and brain. Heterodimerization with CD-98 for traficking of the complex to the mebrane. (Pflugers Arch-Eur J Physiol (2000) 440:503-512 DOI 10.1007/s00420000274). LAT2 carries both influx and efflux of phenylalanine, leucine and isoleucine, hence such reactions are reversible.

874. Hydrolysis of Leucylleucine, EC 3.4.13
   H2O + Leucylleucine <=> 2 L-Leucine  (cytosol)
   Genes: LAP3
   Evidence: PMID 1908238, 1931152
   Note: both pig(E.C. 3.4.11.5) and human (3.4.11.1) amino peptidase have similar amino acid sequence and catalytic properties (PMID: 1908238)

875. Antiport of L-Ornithine and L-Leucine by B0, +At Transporter
   L-Leucine [cytosol] + Ornithine [extracellular space] => Ornithine [cytosol] + L-Leucine [extracellular space]
   Genes: SLC7A9 and SLC3A1
   Evidence: PMID 10958334, 19184091, 18195088, 11546643
   Note: sodium independant antiport transport system, exchanges di-basic amino acids into the cells and neutral amino acids out of the cell. Located on the apical surfaces of transporting epithelia. Cellular localization being small intestine, kidney (proximal tubule), lung, placenta, brain and thymus. Requires the heterodimerization with rBAT glycoprotein. (PMID: 10958334).

876. Transport of L-Kynurenine
   L-Leucine [cytosol] + L-Kynurenine [extracellular space] <=> L-Kynurenine [cytosol] + L-Leucine [extracellular space]
   Genes: SLC43A1

877. Transport of L-Kynurenine
   L-Kynurenine [extracellular space] <=> L-Kynurenine [cytosol]
   Genes: SLC43A1 or SLC43A2

878. Transport of L-Kynurenine
   L-Phenylalanine [cytosol] + L-Kynurenine [extracellular space] <=> L-Kynurenine [cytosol] + L-Phenylalanine [extracellular space]
   Genes: SLC7A8

879. Transport of L-Phenylalanine  via Sodium Symport
   Sodium [extracellular space] + L-Phenylalanine [extracellular space] => Sodium [cytosol] + L-Phenylalanine [cytosol]
   Genes: (SLC38A2) or (SLC7A3) or (SLC6A14) or (SLC7A2) or (SLC38A1) or (SLC7A1) or (SLC38A4) or ((SLC6A19) and (CLTRN or ACE2))
   Evidence: PMID 10747860, 10891391, 10930503, 11325958, 11342143, 11414754, 11591158, 11891586, 12049641, 1348489, 14770310, 7534987, 8954799

880. Amino Acid-Polyamine-Organocation (Apc) Tcdb:2.A.3.8.1
   L-Serine [extracellular space] + L-Phenylalanine [cytosol] <=> L-Serine [cytosol] + L-Phenylalanine [extracellular space]
   Genes: SLC7A5
   Evidence: PMID 14770309, 14770310

881. Amino Acid-Polyamine-Organocation (Apc) Tcdb:2.A.3.8.1
   L-Methionine [extracellular space] + L-Phenylalanine [cytosol] <=> L-Methionine [cytosol] + L-Phenylalanine [extracellular space]
   Genes: SLC7A5
   Evidence: PMID 14770309, 14770310

882. Amino Acid-Polyamine-Organocation (Apc) Tcdb:2.A.3.8.1
   L-Tryptophan [cytosol] + L-Methionine [extracellular space] <=> L-Methionine [cytosol] + L-Tryptophan [extracellular space]
   Genes: SLC7A5
   Evidence: PMID 14770309, 14770310

883. Amino Acid-Polyamine-Organocation (Apc) Tcdb:2.A.3.8.1
   L-Tyrosine [cytosol] + L-Methionine [extracellular space] <=> L-Methionine [cytosol] + L-Tyrosine [extracellular space]
   Genes: SLC7A5
   Evidence: PMID 14770309, 14770310

884. Amino Acid-Polyamine-Organocation (Apc) Tcdb:2.A.3.8.1
   L-Methionine [extracellular space] + L-Valine [cytosol] <=> L-Methionine [cytosol] + L-Valine [extracellular space]
   Genes: SLC7A5
   Evidence: PMID 14770309, 14770310

885. Amino Acid-Polyamine-Organocation (Apc) Tcdb:2.A.3.8.1
   L-Threonine [cytosol] + L-Methionine [extracellular space] <=> L-Threonine [extracellular space] + L-Methionine [cytosol]
   Genes: SLC7A5
   Evidence: PMID 14770309, 14770310

886. Y+Lat2 Utilized Transport
   Sodium [extracellular space] + L-Serine [extracellular space] + L-Methionine [cytosol] => Sodium [cytosol] + L-Serine [cytosol] + L-Methionine [extracellular space]
   Genes: SLC7A6
   Evidence: PMID 14770309, 14770310

887. L-Methionine Transport in via Sodium Symport
   Sodium [extracellular space] + L-Methionine [extracellular space] => Sodium [cytosol] + L-Methionine [cytosol]
   Genes: SLC38A1 or SLC6A14 or SLC38A2 or SLC22A5 or (SLC6A19 and CLTRN) or (SLC6A19 and ACE2)
   Evidence: PMID 10747860, 10891391, 10930503, 11325958

888. Y+Lat2 Utilized Transport
   Sodium [extracellular space] + L-Methionine [cytosol] + L-Tryptophan [extracellular space] => Sodium [cytosol] + L-Tryptophan [cytosol] + L-Methionine [extracellular space]
   Genes: SLC7A6
   Evidence: PMID 14770309, 14770310

889. Y+Lat2 Utilized Transport
   Sodium [extracellular space] + L-Serine [cytosol] + L-Methionine [extracellular space] => Sodium [cytosol] + L-Serine [extracellular space] + L-Methionine [cytosol]
   Genes: SLC7A6
   Evidence: PMID 14770309, 14770310

890. Y+Lat2 Utilized Transport
   Sodium [extracellular space] + L-Methionine [cytosol] + L-Phenylalanine [extracellular space] => Sodium [cytosol] + L-Methionine [extracellular space] + L-Phenylalanine [cytosol]
   Genes: SLC7A6
   Evidence: PMID 14770309, 14770310

891. Y+Lat2 Utilized Transport
   Sodium [extracellular space] + L-Tryptophan [cytosol] + L-Methionine [extracellular space] => Sodium [cytosol] + L-Methionine [cytosol] + L-Tryptophan [extracellular space]
   Genes: SLC7A6
   Evidence: PMID 14770309, 14770310

892. Y+Lat2 Utilized Transport
   Sodium [extracellular space] + L-Methionine [cytosol] + L-Tyrosine [extracellular space] => Sodium [cytosol] + L-Tyrosine [cytosol] + L-Methionine [extracellular space]
   Genes: SLC7A6
   Evidence: PMID 14770309, 14770310

893. Y+Lat2 Utilized Transport
   Sodium [extracellular space] + L-Methionine [extracellular space] + L-Phenylalanine [cytosol] => Sodium [cytosol] + L-Methionine [cytosol] + L-Phenylalanine [extracellular space]
   Genes: SLC7A6
   Evidence: PMID 14770309, 14770310

894. Y+Lat2 Utilized Transport
   Sodium [extracellular space] + L-Methionine [cytosol] + L-Proline [extracellular space] => Sodium [cytosol] + L-Methionine [extracellular space] + L-Proline [cytosol]
   Genes: SLC7A6
   Evidence: PMID 14770309, 14770310

895. Y+Lat2 Utilized Transport
   Sodium [extracellular space] + L-Tyrosine [cytosol] + L-Methionine [extracellular space] => Sodium [cytosol] + L-Methionine [cytosol] + L-Tyrosine [extracellular space]
   Genes: SLC7A6
   Evidence: PMID 14770309, 14770310

896. Y+Lat2 Utilized Transport
   Sodium [extracellular space] + L-Methionine [cytosol] + L-Valine [extracellular space] => Sodium [cytosol] + L-Methionine [extracellular space] + L-Valine [cytosol]
   Genes: SLC7A6
   Evidence: PMID 14770309, 14770310

897. Y+Lat2 Utilized Transport
   Sodium [extracellular space] + L-Methionine [extracellular space] + L-Proline [cytosol] => Sodium [cytosol] + L-Methionine [cytosol] + L-Proline [extracellular space]
   Genes: SLC7A6
   Evidence: PMID 14770309, 14770310

898. Y+Lat2 Utilized Transport
   Sodium [extracellular space] + L-Threonine [extracellular space] + L-Methionine [cytosol] => Sodium [cytosol] + L-Threonine [cytosol] + L-Methionine [extracellular space]
   Genes: SLC7A6
   Evidence: PMID 14770309, 14770310

899. Y+Lat2 Utilized Transport
   Sodium [extracellular space] + L-Methionine [extracellular space] + L-Valine [cytosol] => Sodium [cytosol] + L-Methionine [cytosol] + L-Valine [extracellular space]
   Genes: SLC7A6
   Evidence: PMID 14770309, 14770310

900. Amino Acid-Polyamine-Organocation (Apc) Tcdb:2.A.3.8.15
   L-Lysine [extracellular space] + L-Methionine [cytosol] => L-Lysine [cytosol] + L-Methionine [extracellular space]
   Genes: SLC7A9
   Evidence: PMID 14770309, 14770310

901. Serine/Lysine Na-Dependent Exchange (Ser In)
   Sodium [extracellular space] + L-Serine [extracellular space] + L-Lysine [cytosol] => Sodium [cytosol] + L-Serine [cytosol] + L-Lysine [extracellular space]
   Genes: SLC7A7 and SLC3A1
   Evidence: PMID 14770310
   Note: SAB  see PMID 14770310

902. Transport of L-Lysine  via Sodium Symport
   Sodium [extracellular space] + L-Lysine [extracellular space] => Sodium [cytosol] + L-Lysine [cytosol]
   Genes: SLC6A14 or SLC22A5
   Evidence: PMID 11133652, 12719981

903. Y+Lat2 Utilized Transport
   Ornithine [cytosol] + L-Lysine [extracellular space] <=> L-Lysine [cytosol] + Ornithine [extracellular space]
   Genes: SLC7A6
   Evidence: PMID 14770309, 14770310

904. Y+Lat2 Utilized Transport
   Sodium [extracellular space] + L-Lysine [cytosol] + L-Methionine [extracellular space] => Sodium [cytosol] + L-Lysine [extracellular space] + L-Methionine [cytosol]
   Genes: SLC7A6
   Evidence: PMID 14770309, 14770310

905. Transport of L-Lysine via Diffusion
   L-Lysine [extracellular space] => L-Lysine [cytosol]
   Genes: SLC7A1 or SLC7A2 or SLC38A4 or SLC7A3
   Evidence: PMID 11342143, 11414754, 11591158, 11891586, 12049641, 1348489, 14770310, 7534987, 8954799

906. Y+Lat2 Utilized Transport
   Sodium [extracellular space] + L-Lysine [cytosol] + L-Tryptophan [extracellular space] => Sodium [cytosol] + L-Lysine [extracellular space] + L-Tryptophan [cytosol]
   Genes: SLC7A6
   Evidence: PMID 14770309, 14770310

907. Amino Acid-Polyamine-Organocation (Apc) Tcdb:2.A.3.8.15
   L-Serine [cytosol] + L-Lysine [extracellular space] => L-Serine [extracellular space] + L-Lysine [cytosol]
   Genes: SLC7A9
   Evidence: PMID 14770309, 14770310

908. Y+Lat2 Utilized Transport
   Sodium [extracellular space] + L-Lysine [cytosol] + L-Phenylalanine [extracellular space] => Sodium [cytosol] + L-Lysine [extracellular space] + L-Phenylalanine [cytosol]
   Genes: SLC7A6
   Evidence: PMID 14770309, 14770310

909. Amino Acid-Polyamine-Organocation (Apc) Tcdb:2.A.3.8.15
   L-Lysine [extracellular space] + L-Tryptophan [cytosol] => L-Lysine [cytosol] + L-Tryptophan [extracellular space]
   Genes: SLC7A9
   Evidence: PMID 14770309, 14770310

910. Y+Lat2 Utilized Transport
   Sodium [extracellular space] + L-Lysine [cytosol] + L-Tyrosine [extracellular space] => Sodium [cytosol] + L-Lysine [extracellular space] + L-Tyrosine [cytosol]
   Genes: SLC7A6
   Evidence: PMID 14770309, 14770310

911. Amino Acid-Polyamine-Organocation (Apc) Tcdb:2.A.3.8.15
   L-Lysine [extracellular space] + L-Phenylalanine [cytosol] => L-Lysine [cytosol] + L-Phenylalanine [extracellular space]
   Genes: SLC7A9
   Evidence: PMID 14770309, 14770310

912. Y+Lat2 Utilized Transport
   Sodium [extracellular space] + L-Lysine [cytosol] + L-Proline [extracellular space] => Sodium [cytosol] + L-Lysine [extracellular space] + L-Proline [cytosol]
   Genes: SLC7A6
   Evidence: PMID 14770309, 14770310

913. Amino Acid-Polyamine-Organocation (Apc) Tcdb:2.A.3.8.15
   L-Lysine [extracellular space] + L-Tyrosine [cytosol] => L-Lysine [cytosol] + L-Tyrosine [extracellular space]
   Genes: SLC7A9
   Evidence: PMID 14770309, 14770310

914. Y+Lat2 Utilized Transport
   Sodium [extracellular space] + L-Lysine [cytosol] + L-Valine [extracellular space] => Sodium [cytosol] + L-Lysine [extracellular space] + L-Valine [cytosol]
   Genes: SLC7A6
   Evidence: PMID 14770309, 14770310

915. Amino Acid-Polyamine-Organocation (Apc) Tcdb:2.A.3.8.15
   L-Lysine [extracellular space] + L-Proline [cytosol] => L-Lysine [cytosol] + L-Proline [extracellular space]
   Genes: SLC7A9
   Evidence: PMID 14770309, 14770310

916. Y+Lat2 Utilized Transport
   Sodium [extracellular space] + L-Threonine [extracellular space] + L-Lysine [cytosol] => Sodium [cytosol] + L-Threonine [cytosol] + L-Lysine [extracellular space]
   Genes: SLC7A6
   Evidence: PMID 14770309, 14770310

917. Amino Acid-Polyamine-Organocation (Apc) Tcdb:2.A.3.8.15
   L-Lysine [extracellular space] + L-Valine [cytosol] => L-Lysine [cytosol] + L-Valine [extracellular space]
   Genes: SLC7A9
   Evidence: PMID 14770309, 14770310

918. L-Valine Transport in via Sodium Symport
   Sodium [extracellular space] + L-Valine [extracellular space] => Sodium [cytosol] + L-Valine [cytosol]
   Genes: SLC6A14 or (SLC6A19 and CLTRN) or (SLC6A19 and ACE2)
   Evidence: PMID 11133652, 12719981

919. L-Valine Transport via Diffusion (Extracellular to Cytosol)
   L-Valine [extracellular space] <=> L-Valine [cytosol]
   Genes: SLC43A1 or SLC43A2
   Evidence: PMID 12930836, 14624363, 15659399

920. Amino Acid-Polyamine-Organocation (Apc) Tcdb:2.A.3.8.1
   L-Serine [extracellular space] + L-Valine [cytosol] <=> L-Serine [cytosol] + L-Valine [extracellular space]
   Genes: SLC7A5
   Evidence: PMID 14770309, 14770310

921. L-Cystine/Glycine Exchanger (Cystine In)
   L-Serine [cytosol] + L-Cystine [extracellular space] => L-Serine [extracellular space] + L-Cystine [cytosol]
   Genes: SLC3A1 and SLC7A9
   Evidence: PMID 14770310
   Note: SAB  see PMID 14770310

922. L-Serine via Sodium Symport
   Sodium [extracellular space] + L-Serine [extracellular space] => Sodium [cytosol] + L-Serine [cytosol]
   Genes: SLC38A1 or SLC6A14 or SLC38A2 or SLC38A4 or (SLC6A19 and CLTRN) or (SLC6A19 and ACE2)
   Evidence: PMID 10747860, 10891391, 10930503, 11325958, 11342143, 11414754

923. Serine Transport (Na, H Coupled)
   H+ [cytosol] + 2 Sodium [extracellular space] + L-Serine [extracellular space] <=> H+ [extracellular space] + 2 Sodium [cytosol] + L-Serine [cytosol]
   Genes: SLC38A5
   Evidence: PMID 12845534
   Note: SAB based on PMID 12845534

924. L-Serine/L-Threonine Na-Dependent Exchange (Thr-L In)
   Sodium [extracellular space] + L-Serine [cytosol] + L-Threonine [extracellular space] => Sodium [cytosol] + L-Serine [extracellular space] + L-Threonine [cytosol]
   Genes: SLC1A4 or SLC1A5
   Evidence: PMID 14530974
   Note: SAB  see Kanai and Hediger 2004 (2003), PMID 14530974

925. L-Serine/L-Threonine Na-Dependent Exchange (Ser-L In)
   Sodium [extracellular space] + L-Serine [extracellular space] + L-Threonine [cytosol] => Sodium [cytosol] + L-Serine [cytosol] + L-Threonine [extracellular space]
   Genes: SLC1A4 or SLC1A5
   Evidence: PMID 14530974
   Note: SAB  see Kanai and Hediger 2004 (2003), PMID 14530974

926. Amino Acid-Polyamine-Organocation (Apc) Tcdb:2.A.3.8.1
   L-Serine [extracellular space] + L-Tryptophan [cytosol] <=> L-Serine [cytosol] + L-Tryptophan [extracellular space]
   Genes: SLC7A5
   Evidence: PMID 14770309, 14770310

927. Amino Acid-Polyamine-Organocation (Apc) Tcdb:2.A.3.8.1
   L-Serine [extracellular space] + L-Tyrosine [cytosol] <=> L-Serine [cytosol] + L-Tyrosine [extracellular space]
   Genes: SLC7A5
   Evidence: PMID 14770309, 14770310

928. Amino Acid-Polyamine-Organocation (Apc) Tcdb:2.A.3.8.1
   L-Serine [extracellular space] + L-Threonine [cytosol] <=> L-Serine [cytosol] + L-Threonine [extracellular space]
   Genes: SLC7A5
   Evidence: PMID 14770309, 14770310

929. Y+Lat2 Utilized Transport
   Sodium [extracellular space] + L-Serine [cytosol] + L-Tryptophan [extracellular space] => Sodium [cytosol] + L-Serine [extracellular space] + L-Tryptophan [cytosol]
   Genes: SLC7A6
   Evidence: PMID 14770309, 14770310

930. Y+Lat2 Utilized Transport
   Sodium [extracellular space] + L-Serine [extracellular space] + L-Tryptophan [cytosol] => Sodium [cytosol] + L-Serine [cytosol] + L-Tryptophan [extracellular space]
   Genes: SLC7A6
   Evidence: PMID 14770309, 14770310

931. Y+Lat2 Utilized Transport
   Sodium [extracellular space] + L-Serine [cytosol] + L-Phenylalanine [extracellular space] => Sodium [cytosol] + L-Serine [extracellular space] + L-Phenylalanine [cytosol]
   Genes: SLC7A6
   Evidence: PMID 14770309, 14770310

932. Amino Acid-Polyamine-Organocation (Apc) Tcdb:2.A.3.8.1
   L-Phenylalanine [cytosol] + L-Tryptophan [extracellular space] <=> L-Tryptophan [cytosol] + L-Phenylalanine [extracellular space]
   Genes: SLC7A5
   Evidence: PMID 14770309, 14770310

933. Amino Acid-Polyamine-Organocation (Apc) Tcdb:2.A.3.8.1
   L-Tyrosine [cytosol] + L-Phenylalanine [extracellular space] <=> L-Phenylalanine [cytosol] + L-Tyrosine [extracellular space]
   Genes: SLC7A5
   Evidence: PMID 14770309, 14770310

934. Amino Acid-Polyamine-Organocation (Apc) Tcdb:2.A.3.8.1
   L-Phenylalanine [extracellular space] + L-Proline [cytosol] <=> L-Phenylalanine [cytosol] + L-Proline [extracellular space]
   Genes: SLC7A5
   Evidence: PMID 14770309, 14770310

935. Amino Acid-Polyamine-Organocation (Apc) Tcdb:2.A.3.8.1
   L-Phenylalanine [extracellular space] + L-Valine [cytosol] <=> L-Phenylalanine [cytosol] + L-Valine [extracellular space]
   Genes: SLC7A5
   Evidence: PMID 14770309, 14770310

936. Amino Acid-Polyamine-Organocation (Apc) Tcdb:2.A.3.8.1
   L-Threonine [cytosol] + L-Phenylalanine [extracellular space] <=> L-Threonine [extracellular space] + L-Phenylalanine [cytosol]
   Genes: SLC7A5
   Evidence: PMID 14770309, 14770310

937. Y+Lat2 Utilized Transport
   Sodium [extracellular space] + L-Serine [extracellular space] + L-Phenylalanine [cytosol] => Sodium [cytosol] + L-Serine [cytosol] + L-Phenylalanine [extracellular space]
   Genes: SLC7A6
   Evidence: PMID 14770309, 14770310

938. Y+Lat2 Utilized Transport
   Sodium [extracellular space] + L-Tryptophan [cytosol] + L-Phenylalanine [extracellular space] => Sodium [cytosol] + L-Phenylalanine [cytosol] + L-Tryptophan [extracellular space]
   Genes: SLC7A6
   Evidence: PMID 14770309, 14770310

939. Y+Lat2 Utilized Transport
   Sodium [extracellular space] + L-Phenylalanine [cytosol] + L-Tryptophan [extracellular space] => Sodium [cytosol] + L-Tryptophan [cytosol] + L-Phenylalanine [extracellular space]
   Genes: SLC7A6
   Evidence: PMID 14770309, 14770310

940. Y+Lat2 Utilized Transport
   Sodium [extracellular space] + L-Tyrosine [cytosol] + L-Phenylalanine [extracellular space] => Sodium [cytosol] + L-Phenylalanine [cytosol] + L-Tyrosine [extracellular space]
   Genes: SLC7A6
   Evidence: PMID 14770309, 14770310

941. Y+Lat2 Utilized Transport
   Sodium [extracellular space] + L-Phenylalanine [cytosol] + L-Tyrosine [extracellular space] => Sodium [cytosol] + L-Tyrosine [cytosol] + L-Phenylalanine [extracellular space]
   Genes: SLC7A6
   Evidence: PMID 14770309, 14770310

942. Y+Lat2 Utilized Transport
   Sodium [extracellular space] + L-Phenylalanine [extracellular space] + L-Proline [cytosol] => Sodium [cytosol] + L-Phenylalanine [cytosol] + L-Proline [extracellular space]
   Genes: SLC7A6
   Evidence: PMID 14770309, 14770310

943. Y+Lat2 Utilized Transport
   Sodium [extracellular space] + L-Phenylalanine [cytosol] + L-Proline [extracellular space] => Sodium [cytosol] + L-Phenylalanine [extracellular space] + L-Proline [cytosol]
   Genes: SLC7A6
   Evidence: PMID 14770309, 14770310

944. Y+Lat2 Utilized Transport
   Sodium [extracellular space] + L-Phenylalanine [extracellular space] + L-Valine [cytosol] => Sodium [cytosol] + L-Phenylalanine [cytosol] + L-Valine [extracellular space]
   Genes: SLC7A6
   Evidence: PMID 14770309, 14770310

945. Y+Lat2 Utilized Transport
   Sodium [extracellular space] + L-Phenylalanine [cytosol] + L-Valine [extracellular space] => Sodium [cytosol] + L-Phenylalanine [extracellular space] + L-Valine [cytosol]
   Genes: SLC7A6
   Evidence: PMID 14770309, 14770310

946. Y+Lat2 Utilized Transport
   Sodium [extracellular space] + L-Threonine [cytosol] + L-Phenylalanine [extracellular space] => Sodium [cytosol] + L-Threonine [extracellular space] + L-Phenylalanine [cytosol]
   Genes: SLC7A6
   Evidence: PMID 14770309, 14770310

947. Y+Lat2 Utilized Transport
   Sodium [extracellular space] + L-Threonine [extracellular space] + L-Phenylalanine [cytosol] => Sodium [cytosol] + L-Threonine [cytosol] + L-Phenylalanine [extracellular space]
   Genes: SLC7A6
   Evidence: PMID 14770309, 14770310

948. Y+Lat2 Utilized Transport
   Sodium [extracellular space] + Ornithine [cytosol] + L-Phenylalanine [extracellular space] => Sodium [cytosol] + Ornithine [extracellular space] + L-Phenylalanine [cytosol]
   Genes: SLC7A6
   Evidence: PMID 14770309, 14770310

949. Ornithine Transport via Diffusion (Extracellular to Cytosol)
   Ornithine [extracellular space] => Ornithine [cytosol]
   Genes: SLC7A2 or SLC7A1 or SLC7A3
   Evidence: PMID 11591158, 11891586, 12049641, 1348489, 14770310, 7534987, 8954799

950. Y+Lat2 Utilized Transport
   Sodium [extracellular space] + Ornithine [cytosol] + L-Serine [extracellular space] => Sodium [cytosol] + L-Serine [cytosol] + Ornithine [extracellular space]
   Genes: SLC7A6
   Evidence: PMID 14770309, 14770310

951. Amino Acid-Polyamine-Organocation (Apc) Tcdb:2.A.3.8.15
   L-Serine [cytosol] + Ornithine [extracellular space] => Ornithine [cytosol] + L-Serine [extracellular space]
   Genes: SLC7A9
   Evidence: PMID 14770309, 14770310

952. Y+Lat2 Utilized Transport
   Sodium [extracellular space] + Ornithine [cytosol] + L-Methionine [extracellular space] => Sodium [cytosol] + L-Methionine [cytosol] + Ornithine [extracellular space]
   Genes: SLC7A6
   Evidence: PMID 14770309, 14770310

953. Amino Acid-Polyamine-Organocation (Apc) Tcdb:2.A.3.8.15
   L-Methionine [cytosol] + Ornithine [extracellular space] => Ornithine [cytosol] + L-Methionine [extracellular space]
   Genes: SLC7A9
   Evidence: PMID 14770309, 14770310

954. Y+Lat2 Utilized Transport
   Sodium [extracellular space] + L-Threonine [cytosol] + L-Methionine [extracellular space] => Sodium [cytosol] + L-Threonine [extracellular space] + L-Methionine [cytosol]
   Genes: SLC7A6
   Evidence: PMID 14770309, 14770310

955. L-Threonine via Sodium Symport
   Sodium [extracellular space] + L-Threonine [extracellular space] => Sodium [cytosol] + L-Threonine [cytosol]
   Genes: SLC6A14 or SLC38A1 or SLC38A2 or (SLC6A19 and CLTRN) or (SLC6A19 and ACE2)
   Evidence: PMID 10747860, 10891391, 10930503, 11325958

956. Amino Acid-Polyamine-Organocation (Apc) Tcdb:2.A.3.8.1
   L-Threonine [cytosol] + L-Tryptophan [extracellular space] <=> L-Threonine [extracellular space] + L-Tryptophan [cytosol]
   Genes: SLC7A5
   Evidence: PMID 14770309, 14770310

957. Amino Acid-Polyamine-Organocation (Apc) Tcdb:2.A.3.8.1
   L-Threonine [cytosol] + L-Tyrosine [extracellular space] <=> L-Threonine [extracellular space] + L-Tyrosine [cytosol]
   Genes: SLC7A5
   Evidence: PMID 14770309, 14770310

958. Amino Acid-Polyamine-Organocation (Apc) Tcdb:2.A.3.8.1
   L-Threonine [cytosol] + L-Proline [extracellular space] <=> L-Threonine [extracellular space] + L-Proline [cytosol]
   Genes: SLC7A5
   Evidence: PMID 14770309, 14770310

959. Amino Acid-Polyamine-Organocation (Apc) Tcdb:2.A.3.8.1
   L-Proline [cytosol] + L-Tryptophan [extracellular space] <=> L-Tryptophan [cytosol] + L-Proline [extracellular space]
   Genes: SLC7A5
   Evidence: PMID 14770309, 14770310

960. Amino Acid-Polyamine-Organocation (Apc) Tcdb:2.A.3.8.1
   L-Proline [cytosol] + L-Tyrosine [extracellular space] <=> L-Tyrosine [cytosol] + L-Proline [extracellular space]
   Genes: SLC7A5
   Evidence: PMID 14770309, 14770310

961. Amino Acid-Polyamine-Organocation (Apc) Tcdb:2.A.3.8.1
   L-Proline [extracellular space] + L-Valine [cytosol] <=> L-Proline [cytosol] + L-Valine [extracellular space]
   Genes: SLC7A5
   Evidence: PMID 14770309, 14770310

962. Y+Lat2 Utilized Transport
   Sodium [extracellular space] + L-Serine [extracellular space] + L-Proline [cytosol] => Sodium [cytosol] + L-Serine [cytosol] + L-Proline [extracellular space]
   Genes: SLC7A6
   Evidence: PMID 14770309, 14770310

963. Y+Lat2 Utilized Transport
   Sodium [extracellular space] + L-Serine [cytosol] + L-Proline [extracellular space] => Sodium [cytosol] + L-Serine [extracellular space] + L-Proline [cytosol]
   Genes: SLC7A6
   Evidence: PMID 14770309, 14770310

964. Y+Lat2 Utilized Transport
   Sodium [extracellular space] + L-Proline [cytosol] + L-Tryptophan [extracellular space] => Sodium [cytosol] + L-Tryptophan [cytosol] + L-Proline [extracellular space]
   Genes: SLC7A6
   Evidence: PMID 14770309, 14770310

965. Y+Lat2 Utilized Transport
   Sodium [extracellular space] + L-Tryptophan [cytosol] + L-Proline [extracellular space] => Sodium [cytosol] + L-Proline [cytosol] + L-Tryptophan [extracellular space]
   Genes: SLC7A6
   Evidence: PMID 14770309, 14770310

966. Y+Lat2 Utilized Transport
   Sodium [extracellular space] + L-Proline [cytosol] + L-Tyrosine [extracellular space] => Sodium [cytosol] + L-Tyrosine [cytosol] + L-Proline [extracellular space]
   Genes: SLC7A6
   Evidence: PMID 14770309, 14770310

967. Y+Lat2 Utilized Transport
   Sodium [extracellular space] + L-Tyrosine [cytosol] + L-Proline [extracellular space] => Sodium [cytosol] + L-Proline [cytosol] + L-Tyrosine [extracellular space]
   Genes: SLC7A6
   Evidence: PMID 14770309, 14770310

968. Y+Lat2 Utilized Transport
   Sodium [extracellular space] + L-Proline [cytosol] + L-Valine [extracellular space] => Sodium [cytosol] + L-Proline [extracellular space] + L-Valine [cytosol]
   Genes: SLC7A6
   Evidence: PMID 14770309, 14770310

969. Y+Lat2 Utilized Transport
   Sodium [extracellular space] + L-Proline [extracellular space] + L-Valine [cytosol] => Sodium [cytosol] + L-Proline [cytosol] + L-Valine [extracellular space]
   Genes: SLC7A6
   Evidence: PMID 14770309, 14770310

970. Y+Lat2 Utilized Transport
   Sodium [extracellular space] + L-Threonine [extracellular space] + L-Proline [cytosol] => Sodium [cytosol] + L-Threonine [cytosol] + L-Proline [extracellular space]
   Genes: SLC7A6
   Evidence: PMID 14770309, 14770310

971. Y+Lat2 Utilized Transport
   Sodium [extracellular space] + L-Threonine [cytosol] + L-Proline [extracellular space] => Sodium [cytosol] + L-Threonine [extracellular space] + L-Proline [cytosol]
   Genes: SLC7A6
   Evidence: PMID 14770309, 14770310

972. Amino Acid-Polyamine-Organocation (Apc) Tcdb:2.A.3.8.15
   Ornithine [extracellular space] + L-Proline [cytosol] => Ornithine [cytosol] + L-Proline [extracellular space]
   Genes: SLC7A9
   Evidence: PMID 14770309, 14770310